Proposed scheme of steroid-regulated cancer progression via Shc proteins
A novel role of Shc adaptor proteins in steroid hormone-regulated cancers. Syed Mahfuzul Alam, et al. Endocr Relat Cancer. ;16(1):1. PMC2776657, Figure 5

A proposed scheme of steroid-regulated cancer progression via Shc proteins. Upon steroid activation, p52Shc undergoes phosphorylation at Y317 and promotes tumor growth at least in part via transducing signals through the Grb2–Ras–MAPK pathway. Like p52Shc, p66Shc protein also promotes tumor progression, nevertheless, via mediating oxidative stress signals through the generation of ROS. Upon stimulation by steroids, p66Shc is translocated to mitochondria via Ser-36 phosphorylation-independent manner resulting in the generation of ROS. ROS may then inhibit PTP, resulting in RPTK activation, ERK/MAPK activation, and promote cell proliferation, survival, and migration, which collectively lead to metastasis.

Automatic matches of the figure's words to Homo sapiens gene names (unchecked): SHC4, NRAS, SRC, KRAS, MAPK1, SHC3, HRAS, MAPK3, SHC2, SHC1
